MNXR198036: (+)-germacrene D synthase

Reaction: diphosphate + germacrene D = (2E,6E)-farnesyl diphosphate
Mass and charge balanced.
Compounds:
- diphosphate (MNXM11; chebi:33019), HO7P2, charge -3, SMILES [H]OP(=O)([O-])OP(=O)([O-])[O-]
- germacrene D (MNXM1371817; chebi:49045), C15H24, charge 0, SMILES C=C1/C=C/C(C(C)C)CC/C(C)=C/CC1
- (2E,6E)-farnesyl diphosphate (MNXM1363833; chebi:175763), C15H25O7P2, charge -3, SMILES CC(C)=CCC/C(C)=C/CC/C(C)=C/COP(=O)([O-])OP(=O)([O-])[O-]
EC numbers: 4.2.3.77 ((+)-germacrene D synthase)

The same reaction in each source database:
- MetaCyc RXN-8939: (2E,6E)-farnesyl diphosphate => (+)-germacrene D + diphosphate
- Rhea 68716: (2E,6E)-farnesyl diphosphate = germacrene D + diphosphate
